aerobic respiration I (cytochrome c)

Organism: Arabidopsis thaliana
Source: AraCyc PMN 17

Reactions in order:
1. 5 H+ [in] + NADH [in] + a ubiquinone <=> 4 H+ [out] + NAD+ [in] + an ubiquinol (EC 7.1.1.2; NADH-DEHYDROG-A-RXN)
   enzyme: NADH dehydrogenase (ubiquinone), encoded by ATCG00420, ATMG00285, ATMG01320
   enzyme: NADH:ubiquinone reductase (H(+)-translocating), encoded by AT2G07785, ATCG01050, AT2G07689, ATCG01250, ATMG01275, AT5G04750, AT1G67350, AT3G44190, AT2G07751, AT3G27890, AT4G28005, AT1G16700, AT5G22140, ATCG00890
   enzyme: NAD(P)H-quinone oxidoreductase subunit H, chloroplastic, encoded by ATCG01110
   enzyme: NADH-ubiquinone oxidoreductase chain 6, encoded by ATMG00270
   enzyme: NADH-ubiquinone oxidoreductase, encoded by AT2G31490.1
   enzyme: NADH-ubiquinone oxidoreductase chain 4, encoded by ATMG00580
   enzyme: NADH-ubiquinone oxidoreductase chain 3, encoded by ATMG00990
   enzyme: NADH-ubiquinone oxidoreductase chain 4L, encoded by ATMG00650
2. an ubiquinol + an oxidized c-type cytochrome + H+ => a ubiquinone + a reduced c-type cytochrome + H+ (EC 7.1.1.8; 1.10.2.2-RXN)
   enzyme: quinol--cytochrome-c reductase, encoded by AT3G10860, AT4G32470, AT3G27240, AT5G40810, AT2G40765
   enzyme: ubiquinol-cytochrome-c reductase, encoded by ATMG00220
3. dioxygen [in] + 8 H+ [in] + 4 reduced c-type cytochrome [out] => 4 H+ [out] + 2 H2O [in] + 4 oxidized c-type cytochrome [out] (EC 7.1.1.9; CYTOCHROME-C-OXIDASE-RXN)
   enzyme: cytochrome-c oxidase, encoded by AT1G52710, ATMG01280, AT3G62400, AT2G07687, AT4G37380, AT5G59200, AT2G07695, AT5G61310
   enzyme: cytochrome c oxidase, encoded by COX3 (ATMG00730.1)
4. a ubiquinone + succinate [in] => an ubiquinol + fumarate [in] (EC 1.3.5.1; SUCCINATE-DEHYDROGENASE-UBIQUINONE-RXN)
   enzyme: succinate dehydrogenase (ubiquinone), encoded by SDH2-3 (AT5G65165), SDH2-1 (AT3G27380)
   enzyme: succinate dehydrogenase (ubiquinone), encoded by SDH4 (AT2G46505); evidence: PMID 15604729, 12374303
   enzyme: succinate dehydrogenase, encoded by SDH3-1 (AT5G09600); evidence: PMID 15604729. Note: This is predicted to encode subunit 3-1 of the mitochondrial complex II that plays a role in the respiratory chain. This subunit may contribute to the succinate dehydrogenase activity of the complex when it is part of it [PMID 15604729]
   enzyme: succinate:ubiquinone oxidoreductase, encoded by SDH8 (AT2G46390.1); activated by ATP, an ubiquinol; inhibited by oxaloacetate, thenoyl trifluoro acetone
   enzyme: succinate dehydrogenase, encoded by SDH3-2 (AT4G32210), SDH1-2 (AT2G18450)

Genes (106): ndhJ, AT2G07785, ndhH, nad6, AT2G31490, ndhD, AT2G07689, ndhB, ATMG01275, AT5G04750, AT1G67350, nad4, AT3G44190, ATMG00285, AT2G07751, ATMG01320, NQR, AT4G28005, AT1G16700, AT5G22140, nad4L, AT3G10860, AT4G32470, AT3G27240, AT5G40810, AT2G40765, ATMG00220, AT1G52710, ATMG01280, AT3G62400, AT2G07687, AT4G37380, OTP80, AT2G07695, AT5G61310, COX3, SDH2-3, SDH4, SDH2-1, SDH3-1, SDH8, SDH3-2, SDH1-2, AT2G07727, AT5G13440, MPPBETA, AT5G13430, MPPalpha, AT1G51980, SDH7, SDH6, SDH5, SDH2-2, SDH1-1, AT4G32208, AT3G62790, NdhL, ndhK, ndhA, AT2G20360, NAD5c, NAD5b, NAD5a, NAD1b, NAD1a, GAMMA CA1, AT4G20150, AT2G27730, AT2G33220, AT2G42310, AT2G47690, GAMMA CAL1, AT3G57785, GAMMA CA2, GAMMA CA3, AT4G16450, AT3G12260, GAMMA CAL2, AT3G08610, AT5G52840, nad7, AT3G03100, AT1G79010, AT5G11770, AT4G02580, NAD9, EMB1467, AT1G49140, FRO1, AT2G02050, CI51, AT4G26965, GLDH, ndhI, ndhG, ndhC, cox1, AT4G37830, AT1G80230, AT3G15640, AT2G47380, cox2, COX6B, AT1G32710, AT4G28060, AT5G57815

Identifier: PWY-3781
Pathway class: Aerobic Respiration; Electron Transfer

Summary:
Supporting evidence for this pathway in Arabidopsis thaliana col: This pathway is on the list of Common Viridiplantae Pathways (CVP) generated for the COMET project, which includes pathways that are thought to be present in all or most Viridiplantae species including algae. All UPP pathways are automatically imported into databases regardless of Pathologic predictions. Summary from MetaCyc: General Background Like fermentation, respiration is a process by which electrons are passed from an electron donor to a terminal electron acceptor. However, in respiration the electrons do not pass directly from the donor to the acceptor. Instead, they pass a number of membrane-bound electron carriers that function as a transport chain, passing the electrons from one to another in steps that follow the electrochemical gradients between the electron donor and the acceptor. Each oxidized member of the electron transfer chain (which can be a flavoprotein, an electron-transfer quinone, a cytochrome, or other type of electron carrier) can be reduced by the reduced form of the preceding member, and the electrons flow through the chain all the way to the terminal acceptor, which could be oxygen in the case of aerobic respiration, or another type of molecule in anaerobic respiration. Known terminal acceptors include organic compounds (fumarate, dimethyl sulfoxide, or trimethylamine N-oxide), or inorganic compounds (nitrate, nitrite, nitrous oxide, chlorate, perchlorate, oxidized manganese ions, ferric iron, gold, selenate, arsenate, sulfate and elemental sulfur). During the process of electron transfer, a proton gradient is formed across the membrane due to three potential processes: 1. The use of some of the energy associated with the electron transfer for active pumping of protons across a membrane. 2. Exporting protons out of the cell during electron-to-hydrogen transfers. 3. Scalar reactions that consume protons on one side of a membrane, or produce them on the other side of the membrane, without actually moving a proton from one compartment to another. Upon passage of protons back into the cytoplasm, they drive multisubunit ATP synthase enzymes that generate ATP. About This Pathway Several NAD molecules are reduced to NADH in the glycolytic and TCA cycles. These energy-rich molecules have a pair of electrons with high transfer potential. The free energy liberated during transfer of those electrons can be used for synthesizing ATP. The aerobic respiration pathway shown here parallels the transport of electrons resulting from the oxidation of NADH with the creation of a proton gradient and accompanying membrane potential, leading to the synthesis of ATP. This electron transfer is performed in plants and animals, as well as some bacteria, by a series of four large electron carriers complexes also known as complex I-IV (electron transport chain or respiratory chain), present in the inner mitochondrial membrane. These complexes facilitate the passage of electrons from lower to higher redox potentials. Of those complexes, complex I accepts NADH and complex II accepts the TCA cycle intermediate succinate. The flow of electrons resulting from these oxidations causes protons to be pumped from the matrix side to the intermembrane space. This flow generates a proton-motive force composed of a pH gradient and a membrane potential. Those protons flow back into the matrix through various routes. Particularly, protons flow back through the ATP-synthesizing complex embedded in the mitochondrial membrane or bacterial inner membrane, leading to the synthesis of ATP. In contrast to the mitochondrial respiration in mammals and plants (this pathway), the oxidative phosphorylation in Saccharomyces cerevisiae via the respiration chain occurs without complex I. Instead Baker's yeast employs three NADH:ubiquinone oxidoreductases (type II - one internal, two external) which catalyze the reoxidation of cytosolic NADH to provide NAD+ (see aerobic respiration II (cytochrome c) (yeast)) [PMID 23086143, 1900238, 9733747, 9696750].
